Automatic matches of the figure's words to Homo sapiens gene names (unchecked): MYD88, IRAK2, IRAK4, TRAF3, TBK1, IRF3, IFNG, IL10, IL4, TLR4, TLR9, TLR7, TLR8, TLR3

Caption: TLR‐mediated signaling pathway. All TLR proteins have LRR and TIR domains (in the balloon). Individual TLRs recognize different ligands, such as LPS, triacyl lipopeptide, diacyl lipopeptides, bacterial flagellin, DNA, and RNA. TLRs localize at the cell surface or in endosomes. TLRs recruit two adaptor proteins, MyD88 and TRIF. The ligand engagement of TLRs induces the formation of the Myddosome (MyD88 and IRAKs) and activates the NF‐κB pathway. TLR3 and TLR4 also induce the formation of a signalosome (TRIF, TRAF3, TBK1, and IKKi [IKKε]). Activated IRF‐3 induces type I IFN production. Th1/Th2 polarization into either a Th1 immune response or Th2 immune response is dependent on the signal dose through TLRs. IKKi, inducible inhibitor of NF‐κB (IκB) kinase; IRAK, IL‐1 receptor‐associated kinase; IRF‐3, IFN regulatory factor 3; LPS, lipopolysaccharide; LRR, leucine‐rich repeat; MyD88, myeloid differentiation primary response 88; NF‐κB, nuclear factor‐kappa B; TBK1, TRAF‐associated NF‐κB activator (TANK)‐binding kinase 1; Th1, T‐helper 1; Th2, T‐helper 2; TIR, Toll/interleukin‐1 receptor; TLR, Toll‐like receptor; TM, transmembrane; TRAF3, TNF receptor‐associated factor 3; TRIF, TIR‐domain‐containing adaptor inducing interferon (IFN)‐β
Paper: Innate immunity in allergy. Kazuhiko Maeda, et al. Allergy. 2019 Sep;74(9):1660-1674. PMC6790574, F1
Pathway figure: TLR‐mediated signaling pathway
